# RGS6
Organism: Homo sapiens
Identifier: P49758
Protein name: Regulator of G protein signaling 6

Regulation collected from pathway and interaction resources:
- Signalling regulators without a cited paper, each activates RGS6: SPRY1 [Cui2007, Wang]
- AR (Androgen receptor) regulates transcription of RGS6 [HTRIdb; PMID 20610535]
- FOXP3 (Forkhead box protein P3) regulates transcription of RGS6 [HTRIdb; PMID 20554955]
- HIF1A (Hypoxia-inducible factor 1-alpha) regulates transcription of RGS6 [PAZAR, ReMap, DoRothEA confidence B; PMID 21447827]
- NR1I2 (Nuclear receptor subfamily 1 group I member 2) induces transcription of RGS6 [HTRI, HTRIdb, DoRothEA confidence D; PMID 19129222]
- Binding partners, no direction known: DMAP1 [HPRD, Lit-BM-17; PMID 14734556]; EGFR [Cui2007, Wang]; GNB5 [HINT, HPRD; PMID 10521509, 33961781, 10339615]; PDGFRA [Cui2007, Wang]; STMN2 [HPRD, Lit-BM-17; PMID 12140291]

Intercellular roles and location: intracellular, plasma membrane, receptor